Pathway: L-tryptophan degradation via kynurenine pathway
Organism: Herpetosiphon aurantiacus (strain ATCC 23779 / DSM 785 / 114-95)

Class: Amino-acid degradation

Sub-pathway: L-kynurenine from L-tryptophan
Step 1 of 2: Tryptophan 2,3-dioxygenase, gene kynA (Haur_1517), UniProt A9B4J6, EC 1.13.11.11
  L-tryptophan + O2 = N-formyl-L-kynurenine [RHEA:24536]
  Cofactors: heme
  Evidence for the pathway: by sequence model
